Ctsj (MGI:MGI:1349426)
Organism: Mus musculus
Type: Gene Ontology causal activity model

Annotated activities:
- Ctsj has cysteine-type peptidase activity [sequence orthology: PMID 10526153]